Z-Z:*-C1a:C1b-C1b
KEGG reaction class RC01241 (atom-type changes at the reaction centre, the different atoms and the matched atoms)

Substrate-product pairs:
  L-Selenocysteine / Se-Methyl-L-selenocysteine
  L-Selenomethionine / Selenohomocysteine

Reactions:
  S-Methyl-L-methionine + L-Selenocysteine <=> L-Methionine + Se-Methyl-L-selenocysteine (R10430)
  L-Selenocysteine + S-Adenosyl-L-methionine <=> Se-Methyl-L-selenocysteine + S-Adenosyl-L-homocysteine (R04931)
  L-Selenomethionine <=> Selenohomocysteine + Activated methyl group (R04774)
  Selenohomocysteine + 5-Methyltetrahydropteroyltri-L-glutamate <=> L-Selenomethionine + Tetrahydropteroyltri-L-glutamate (R09365)

Pathways:
  Selenocompound metabolism (rn00450)
  Metabolic pathways (rn01100)

Orthologs:
  5-methyltetrahydrofolate--homocysteine methyltransferase [EC:2.1.1.13] (K00548)
  5-methyltetrahydropteroyltriglutamate--homocysteine methyltransferase [EC:2.1.1.14] (K00549)
  methionine synthase / methylenetetrahydrofolate reductase (NADH) [EC:2.1.1.13 1.5.1.54] (K24042)
